tannic acid
Danio rerio, Comparative Toxicogenomics Database, MeSH C000726650

Effects on cell and tissue processes:
- tannic acid inhibits the reaction [[Hydrogen Peroxide results in increased reactive oxygen species metabolic process] which results in increased abundance of Reactive Oxygen Species], in Embryo, Nonmammalian (PMID 39551113)
